Reaction: meso-2,6-diaminopimelate (MNXM529) [side 1] = meso-2,6-diaminopimelate (MNXM529) [side 2]
Mass and charge balanced. Transport between compartments.
Compounds:
- meso-2,6-diaminopimelate (MNXM529; chebi:57791), C7H14N2O4, charge 0, SMILES [NH3+][C@H](CCC[C@H]([NH3+])C(=O)[O-])C(=O)[O-]

The same reaction in each source database:
- BiGG: Meso-2,6-Diaminoheptanedioate [periplasm] = Meso-2,6-Diaminoheptanedioate [extracellular]
- BiGG: Meso-2,6-Diaminoheptanedioate [model boundary] = Meso-2,6-Diaminoheptanedioate [extracellular]
- ModelSEED: meso-2,6-Diaminopimelate [inside] = meso-2,6-Diaminopimelate [outside]
- VMH: meso-2,6-Diaminoheptanedioate [extracellular] => meso-2,6-Diaminoheptanedioate [periplasm]

Names: Meso-2,6-Diaminoheptanedioate transport via diffusion (extracellular to periplasm); Meso-2,6-Diaminoheptanedioate exchange; meso-2,6-Diaminoheptanedioate transport via diffusion (extracellular to periplasm); 26DAHtex; meso-2,6-Diaminoheptanedioate transport via diffusion

Source identifiers: BiGG 26DAHtex, BiGG EX_26dap__M_e, ModelSEED rxn07931, VMH 26DAP_Mtex
MetaNetX MNXR94741
